A drug

[Properties]
Formula: C24H31FO6
Exact mass: 434.2105
Mol weight: 434.50

[Efficacy]
Antiasthmatic, Anti-inflammatory, Antirheumatic, Glucocorticoid receptor agonist

[Diseases]
Asthma
Atopic dermatitis
Contact dermatitis
Perennial or seasonal allergic rhinitis
Bullous dermatitis herpetiformis
Mycosis fungoides
Pemphigus
Erythema multiforme
Stevens-Johnson syndrome
Primary adrenocortical insufficiency
Congenital adrenal hyperplasia
Ulcerative colitis
Acquired (autoimmune) hemolytic anemia
Diamond-Blackfan anemia
Pure red cell aplasia
Thrombocytopenia
Multiple sclerosis
Temporal arteritis
Nephrotic syndrome
Pulmonary tuberculosis
Ankylosing spondylitis
Psoriatic arthritis
Rheumatoid arthritis
Juvenile rheumatoid arthritis
Dermatomyositis and polymyositis
Systemic lupus erythematosus

[Targets]
NR3C1 (GR)

[Pathways of the targets]
Neuroactive ligand-receptor interaction (hsa04080)

[Class]
Anti-inflammatory
DG01955  Corticosteroid
DG02068  Glucocorticoid
Dermatological agent
DG03243  Atopic dermatitis agent

Name of this drug: Triamcinolone acetonide (JP18/USP)
KEGG drug D00983
Also called: Azmacort (TN); Kenalog (TN); Nasacort (TN)

[Products]
KOURZEQ (MidAmerica Pharmaceuticals), ORALONE (Sun Pharmaceutical Industries), SCARZEN (Village Pharma LLC), TRIAMCINOLONE ACETONIDE (A-S Medication Solutions), TRIAMCINOLONE ACETONIDE (A-S Medication Solutions), TRIAMCINOLONE ACETONIDE (A-S Medication Solutions), TRIAMCINOLONE ACETONIDE (A-S Medication Solutions), TRIAMCINOLONE ACETONIDE (A-S Medication Solutions), TRIAMCINOLONE ACETONIDE (A-S Medication Solutions), TRIAMCINOLONE ACETONIDE (A-S Medication Solutions), TRIAMCINOLONE ACETONIDE (A-S Medication Solutions), TRIAMCINOLONE ACETONIDE (A-S Medication Solutions), TRIAMCINOLONE ACETONIDE (A-S Medication Solutions), TRIAMCINOLONE ACETONIDE (A-S Medication Solutions), TRIAMCINOLONE ACETONIDE (A-S Medication Solutions), TRIAMCINOLONE ACETONIDE (A-S Medication Solutions), TRIAMCINOLONE ACETONIDE (A-S Medication Solutions), TRIAMCINOLONE ACETONIDE (A-S Medication Solutions), TRIAMCINOLONE ACETONIDE (A-S Medication Solutions), TRIAMCINOLONE ACETONIDE (ASCLEMED USA), TRIAMCINOLONE ACETONIDE (Advanced Rx Pharmacy of Tennessee), TRIAMCINOLONE ACETONIDE (Amneal Pharmaceuticals LLC), TRIAMCINOLONE ACETONIDE (Amneal Pharmaceuticals LLC), TRIAMCINOLONE ACETONIDE (Amneal Pharmaceuticals LLC), TRIAMCINOLONE ACETONIDE (Ascend Laboratories), TRIAMCINOLONE ACETONIDE (Asclemed USA), TRIAMCINOLONE ACETONIDE (Asclemed USA), TRIAMCINOLONE ACETONIDE (Asclemed USA), TRIAMCINOLONE ACETONIDE (Bryant Ranch Prepack), TRIAMCINOLONE ACETONIDE (Bryant Ranch Prepack), TRIAMCINOLONE ACETONIDE (Bryant Ranch Prepack), TRIAMCINOLONE ACETONIDE (Bryant Ranch Prepack), TRIAMCINOLONE ACETONIDE (Bryant Ranch Prepack), TRIAMCINOLONE ACETONIDE (Bryant Ranch Prepack), TRIAMCINOLONE ACETONIDE (Bryant Ranch Prepack), TRIAMCINOLONE ACETONIDE (Bryant Ranch Prepack), TRIAMCINOLONE ACETONIDE (Bryant Ranch Prepack), TRIAMCINOLONE ACETONIDE (Bryant Ranch Prepack), TRIAMCINOLONE ACETONIDE (Bryant Ranch Prepack), TRIAMCINOLONE ACETONIDE (Bryant Ranch Prepack), TRIAMCINOLONE ACETONIDE (Bryant Ranch Prepack), TRIAMCINOLONE ACETONIDE (Bryant Ranch Prepack), TRIAMCINOLONE ACETONIDE (Bryant Ranch Prepack), TRIAMCINOLONE ACETONIDE (Bryant Ranch Prepack), TRIAMCINOLONE ACETONIDE (Bryant Ranch Prepack), TRIAMCINOLONE ACETONIDE (Bryant Ranch Prepack), TRIAMCINOLONE ACETONIDE (Bryant Ranch Prepack), TRIAMCINOLONE ACETONIDE (Bryant Ranch Prepack), TRIAMCINOLONE ACETONIDE (Bryant Ranch Prepack), TRIAMCINOLONE ACETONIDE (Bryant Ranch Prepack), TRIAMCINOLONE ACETONIDE (Bryant Ranch Prepack), TRIAMCINOLONE ACETONIDE (Bryant Ranch Prepack), TRIAMCINOLONE ACETONIDE (Bryant Ranch Prepack), TRIAMCINOLONE ACETONIDE (Bryant Ranch Prepack), TRIAMCINOLONE ACETONIDE (Bryant Ranch Prepack), TRIAMCINOLONE ACETONIDE (Bryant Ranch Prepack), TRIAMCINOLONE ACETONIDE (CMP Pharma), TRIAMCINOLONE ACETONIDE (Cintex Services), TRIAMCINOLONE ACETONIDE (Cosette Pharmaceuticals), TRIAMCINOLONE ACETONIDE (Cosette Pharmaceuticals), TRIAMCINOLONE ACETONIDE (Cosette Pharmaceuticals), TRIAMCINOLONE ACETONIDE (Cosette Pharmaceuticals), TRIAMCINOLONE ACETONIDE (Direct Rx), TRIAMCINOLONE ACETONIDE (Direct_Rx), TRIAMCINOLONE ACETONIDE (Direct_rx), TRIAMCINOLONE ACETONIDE (Dr. Reddy's Labortories), TRIAMCINOLONE ACETONIDE (E. Fougera & Co. a division of Fougera Pharmaceuticals), TRIAMCINOLONE ACETONIDE (E. Fougera & Co. a division of Fougera Pharmaceuticals), TRIAMCINOLONE ACETONIDE (Encube Ethicals), TRIAMCINOLONE ACETONIDE (Encube Ethicals), TRIAMCINOLONE ACETONIDE (Encube Ethicals), TRIAMCINOLONE ACETONIDE (Eugia US LLC), TRIAMCINOLONE ACETONIDE (Glenmark Pharmaceuticals), TRIAMCINOLONE ACETONIDE (Glenmark Pharmaceuticals), TRIAMCINOLONE ACETONIDE (Hikma Pharmaceuticals USA), TRIAMCINOLONE ACETONIDE (Long Grove Pharmaceuticals), TRIAMCINOLONE ACETONIDE (MICRO LABS LIMITED), TRIAMCINOLONE ACETONIDE (Macleods Pharmaceuticals Limited), TRIAMCINOLONE ACETONIDE (Macleods Pharmaceuticals Limited), TRIAMCINOLONE ACETONIDE (Macleods Pharmaceuticals Limited), TRIAMCINOLONE ACETONIDE (Mylan Institutional LLC), TRIAMCINOLONE ACETONIDE (NorthStar Rx LLC), TRIAMCINOLONE ACETONIDE (NorthStar RxLLC), TRIAMCINOLONE ACETONIDE (NorthStar RxLLC), TRIAMCINOLONE ACETONIDE (Northstar Rx LLC), TRIAMCINOLONE ACETONIDE (NuCare Pharmaceuticals), TRIAMCINOLONE ACETONIDE (NuCare Pharmaceuticals), TRIAMCINOLONE ACETONIDE (NuCare Pharmaceuticals), TRIAMCINOLONE ACETONIDE (NuCare Pharmaceuticals), TRIAMCINOLONE ACETONIDE (NuCare Pharmaceuticals), TRIAMCINOLONE ACETONIDE (NuCare Pharmaceuticals), TRIAMCINOLONE ACETONIDE (NuCare Pharmaceuticals), TRIAMCINOLONE ACETONIDE (NuCare Pharmaceuticals), TRIAMCINOLONE ACETONIDE (NuCare Pharmaceuticals), TRIAMCINOLONE ACETONIDE (NuCare Pharmaceuticals), TRIAMCINOLONE ACETONIDE (NuCare Pharmaceuticals), TRIAMCINOLONE ACETONIDE (NuCare Pharmaceuticals), TRIAMCINOLONE ACETONIDE (NuCare Pharmaceuticals), TRIAMCINOLONE ACETONIDE (Padagis Israel Pharmaceuticals), TRIAMCINOLONE ACETONIDE (Padagis Israel Pharmaceuticals), TRIAMCINOLONE ACETONIDE (Padagis Israel Pharmaceuticals), TRIAMCINOLONE ACETONIDE (Padagis Israel Pharmaceuticals), TRIAMCINOLONE ACETONIDE (Preferred Pharmaceuticals), TRIAMCINOLONE ACETONIDE (Preferred Pharmaceuticals), TRIAMCINOLONE ACETONIDE (Preferred Pharmaceuticals), TRIAMCINOLONE ACETONIDE (Preferred Pharmaceuticals), TRIAMCINOLONE ACETONIDE (Preferred Pharmaceuticals), TRIAMCINOLONE ACETONIDE (Preferred Pharmaceuticals), TRIAMCINOLONE ACETONIDE (Preferred Pharmaceuticals), TRIAMCINOLONE ACETONIDE (Preferred Pharmaceuticals), TRIAMCINOLONE ACETONIDE (Preferred Pharmaceuticals), TRIAMCINOLONE ACETONIDE (Preferred Pharmaceuticals), TRIAMCINOLONE ACETONIDE (Preferred Pharmaceuticals), TRIAMCINOLONE ACETONIDE (ProPharma Distribution), TRIAMCINOLONE ACETONIDE (Proficient Rx LP), TRIAMCINOLONE ACETONIDE (Proficient Rx LP), TRIAMCINOLONE ACETONIDE (Proficient Rx LP), TRIAMCINOLONE ACETONIDE (Proficient Rx LP), TRIAMCINOLONE ACETONIDE (Proficient Rx LP), TRIAMCINOLONE ACETONIDE (Proficient Rx LP), TRIAMCINOLONE ACETONIDE (Proficient Rx LP), TRIAMCINOLONE ACETONIDE (Proficient Rx LP), TRIAMCINOLONE ACETONIDE (Proficient Rx LP), TRIAMCINOLONE ACETONIDE (Proficient Rx LP), TRIAMCINOLONE ACETONIDE (Proficient Rx LP), TRIAMCINOLONE ACETONIDE (Proficient Rx LP), TRIAMCINOLONE ACETONIDE (Proficient Rx LP), TRIAMCINOLONE ACETONIDE (Proficient Rx LP), TRIAMCINOLONE ACETONIDE (QUAGEN PHARMACEUTICALS LLC), TRIAMCINOLONE ACETONIDE (QUAGEN PHARMACEUTICALS LLC), TRIAMCINOLONE ACETONIDE (Quality Care Products), TRIAMCINOLONE ACETONIDE (REMEDYREPACK), TRIAMCINOLONE ACETONIDE (REMEDYREPACK), TRIAMCINOLONE ACETONIDE (REMEDYREPACK), TRIAMCINOLONE ACETONIDE (REMEDYREPACK), TRIAMCINOLONE ACETONIDE (REMEDYREPACK), TRIAMCINOLONE ACETONIDE (REMEDYREPACK), TRIAMCINOLONE ACETONIDE (REMEDYREPACK), TRIAMCINOLONE ACETONIDE (RedPharm Drug), TRIAMCINOLONE ACETONIDE (RedPharm Drug), TRIAMCINOLONE ACETONIDE (RedPharm Drug), TRIAMCINOLONE ACETONIDE (RedPharm Drug), TRIAMCINOLONE ACETONIDE (RedPharm Drug), TRIAMCINOLONE ACETONIDE (RedPharm Drug), TRIAMCINOLONE ACETONIDE (Redpharm Drug), TRIAMCINOLONE ACETONIDE (RedpharmDrug), TRIAMCINOLONE ACETONIDE (Rising Pharma Holdings), TRIAMCINOLONE ACETONIDE (Saptalis Pharmaceuticals), TRIAMCINOLONE ACETONIDE (Saptalis Pharmaceuticals), TRIAMCINOLONE ACETONIDE (Sportpharm), TRIAMCINOLONE ACETONIDE (Strides Pharma Science Limited), TRIAMCINOLONE ACETONIDE (Sun Pharmaceutical Industries), TRIAMCINOLONE ACETONIDE (Sun Pharmaceutical Industries), TRIAMCINOLONE ACETONIDE (Sun Pharmaceutical Industries), TRIAMCINOLONE ACETONIDE (Teva Parenteral Medicines), TRIAMCINOLONE ACETONIDE (TruPharma), TRIDERM (Crown Laboratories)

[Classification]
Anatomical Therapeutic Chemical (ATC) classification > A ALIMENTARY TRACT AND METABOLISM > A01 STOMATOLOGICAL PREPARATIONS > A01A STOMATOLOGICAL PREPARATIONS > A01AC Corticosteroids for local oral treatment > A01AC01 Triamcinolone
Anatomical Therapeutic Chemical (ATC) classification > C CARDIOVASCULAR SYSTEM > C05 VASOPROTECTIVES > C05A AGENTS FOR TREATMENT OF HEMORRHOIDS AND ANAL FISSURES FOR TOPICAL USE > C05AA Corticosteroids > C05AA12 Triamcinolone
Anatomical Therapeutic Chemical (ATC) classification > D DERMATOLOGICALS > D07 CORTICOSTEROIDS, DERMATOLOGICAL PREPARATIONS > D07A CORTICOSTEROIDS, PLAIN > D07AB Corticosteroids, moderately potent (group II) > D07AB09 Triamcinolone
Anatomical Therapeutic Chemical (ATC) classification > D DERMATOLOGICALS > D07 CORTICOSTEROIDS, DERMATOLOGICAL PREPARATIONS > D07X CORTICOSTEROIDS, OTHER COMBINATIONS > D07XB Corticosteroids, moderately potent, other combinations > D07XB02 Triamcinolone
Anatomical Therapeutic Chemical (ATC) classification > H SYSTEMIC HORMONAL PREPARATIONS, EXCL. SEX HORMONES AND INSULINS > H02 CORTICOSTEROIDS FOR SYSTEMIC USE > H02A CORTICOSTEROIDS FOR SYSTEMIC USE, PLAIN > H02AB Glucocorticoids > H02AB08 Triamcinolone
Anatomical Therapeutic Chemical (ATC) classification > R RESPIRATORY SYSTEM > R01 NASAL PREPARATIONS > R01A DECONGESTANTS AND OTHER NASAL PREPARATIONS FOR TOPICAL USE > R01AD Corticosteroids > R01AD11 Triamcinolone
Anatomical Therapeutic Chemical (ATC) classification > R RESPIRATORY SYSTEM > R03 DRUGS FOR OBSTRUCTIVE AIRWAY DISEASES > R03B OTHER DRUGS FOR OBSTRUCTIVE AIRWAY DISEASES, INHALANTS > R03BA Glucocorticoids > R03BA06 Triamcinolone
Anatomical Therapeutic Chemical (ATC) classification > S SENSORY ORGANS > S01 OPHTHALMOLOGICALS > S01B ANTIINFLAMMATORY AGENTS > S01BA Corticosteroids, plain > S01BA05 Triamcinolone
USP drug classification > Dental and Oral Agents > Triamcinolone
USP drug classification > Dermatological Agents > Dermatitis and Pruitus Agents > Glucocorticoids, Medium Potency > Triamcinolone
USP drug classification > Dermatological Agents > Dermatitis and Pruitus Agents > Glucocorticoids, High Potency > Triamcinolone
USP drug classification > Hormonal Agents, Stimulant/Replacement/Modifying (Adrenal) > Triamcinolone
USP drug classification > Inflammatory Bowel Disease Agents > Glucocorticoids > Triamcinolone
USP drug classification > Ophthalmic Agents > Ophthalmic Anti-inflammatories > Glucocorticoids, Ophthalmic > Triamcinolone
USP drug classification > Respiratory Tract/Pulmonary Agents > Anti-inflammatories, Inhaled Corticosteroids > Triamcinolone
Therapeutic category of drugs in Japan > 1  Agents affecting nervous system and sensory organs > 13  Agents affecting sensory organs > 131  Ophthalmic agents > 1319  Others
Therapeutic category of drugs in Japan > 2  Agents affecting individual organs > 23  Digestive organ agents > 239  Miscellaneous > 2399  Others
Therapeutic category of drugs in Japan > 2  Agents affecting individual organs > 24  Hormones > 245  Adrenal hormone preparations > 2454  Fluorinated adrenocorticotropic hormones
Therapeutic category of drugs in Japan > 2  Agents affecting individual organs > 26  Epidermides > 264  Analgesics, anti-itchings, astringents, anti-inflammatory agents > 2646  Adrenocorticotropic hormones
Classification of Japanese OTC drugs > Agents for dental and stomatological use > 74 Stomatitis remedies
Risk category of Japanese OTC drugs > Designated second-class OTC drugs > Inorganic and organic chemicals > Triamcinolone acetonide
Risk category of Japanese OTC drugs > Second-class OTC drugs > Inorganic and organic chemicals > Triamcinolone acetonide
Drug groups > Anti-inflammatory > DG01955  Corticosteroid > DG02068  Glucocorticoid > DG00010  Triamcinolone
Drug groups > Dermatological agent > DG03243  Atopic dermatitis agent
Drug classes > Anti-inflammatory > DG01955  Corticosteroid
Drug classes > Dermatological agent > DG03243  Atopic dermatitis agent
Target-based classification of drugs > Nuclear receptors > Estrogen like receptors > 3-Ketosteroid receptor > NR3C1 (GR)
Drugs listed in the Japanese Pharmacopoeia > Chemicals
Topical steroids potency [br08317.html] > Classification in the USA
Topical steroids potency [br08317.html] > Classification in Japan
Rx-to-OTC switch list in the USA [br08315.html]
Rx-to-OTC switch list in Japan [br08314.html]

[Comment]
Same as: C08183
Therapeutic category: 1319 2399 2454 2646
ATC code: A01AC01 C05AA12 D07AB09 D07XB02 H02AB08 R01AD11 R03BA06 S01BA05
Chemical structure group: DG00010
Product (DG00010): D00385<JP> D00983<JP/US>
Product (mixture): D10299<US>

[Cross-references]
CAS: 76-25-5
PubChem: 7848046
PDB-CCD: 1TA[PDBj]
LigandBox: D00983
NIKKAJI: J55.714E
